# Putative ECA polymerase (wzyE, b3793, UniProt P27835)

Organism: Escherichia coli K-12 MG1655
Location: Cell membrane; Multi-pass membrane protein (Potential)
Specific function: Could be involved in ECA polysaccharide chain elongation

## Reactions
(enterobacterial common antigen)x2 undecaprenyl-diphosphate + Undecaprenyl-diphospho N-acetylglucosamine-N-acetylmannosaminuronate-N-acetamido-4,6-dideoxy-D-galactose => (enterobacterial common antigen)x3 undecaprenyl-diphosphate + Hydrogen ion + Undecaprenyl diphosphate
(enterobacterial common antigen)x3 undecaprenyl-diphosphate + Undecaprenyl-diphospho N-acetylglucosamine-N-acetylmannosaminuronate-N-acetamido-4,6-dideoxy-D-galactose => (enterobacterial common antigen)x4 undecaprenyl-diphosphate + Hydrogen ion + Undecaprenyl diphosphate

## Metabolites
Hydrogen ion; Undecaprenyl diphosphate; Undecaprenyl-diphospho N-acetylglucosamine-N-acetylmannosaminuronate-N-acetamido-4,6-dideoxy-D-galactose

## Gene Ontology
Component: cell part; integral to membrane; intrinsic to membrane; membrane part

## References
PMID 9278503, PMID 1379743, PMID 16738553, PMID 8346018, PMID 11673418